Pathway figure: An exploratory assessment of the impact of a novel risk assessment test on breast cancer clinic waiting times and workflow: a discrete event simulation model
Paper: An exploratory assessment of the impact of a novel risk assessment test on breast cancer clinic waiting times and workflow: a discrete event simulation model. Alison F. Smith, et al. BMC Health Serv Res. 2022;22:1301. PMC9617530, F2

Caption: Expected implementation pathway for the PinPoint test (GP = general practitioner; TWW = two week wait)
